undecan-2-one
Homo sapiens, Comparative Toxicogenomics Database, MeSH C526928

Interactions in context:
- undecan-2-one binds to and results in decreased activity of AR protein (PMID 27633901)
- undecan-2-one binds to and results in decreased activity of ESR2 protein (PMID 27633901)
- undecan-2-one binds to and results in decreased activity of NR3C1 protein (PMID 27633901)
